Cell cycle program in cell death and metamorphosis
Analysis of Thyroid Hormone Receptor α-Knockout Tadpoles Reveals That the Activation of Cell Cycle Program Is Involved in Thyroid Hormone-Induced Larval Epithelial Cell Death and Adult Intestinal Stem Cell Development During Xenopus tropicalis Metamorphosis. Yuta Tanizaki, et al. Thyroid.  January 2021;31(1):128-142. PMC7840310, F6

TRα knockout causes reduction in mmp expression during intestinal remodeling. (A) Mapping of TRα-specific T3-regulated genes to the ECM–receptor interaction pathway (KEGG). Genes regulated by T3 for at least twofold after one day of T3 treatment of wild-type but not TRα−/− tadpole were mapped onto the KEGG pathway for the ECM–receptor interaction. Pink boxes indicate upregulation, and blue boxes indicate downregulation. Note that all mapped genes were upregulated by T3. (B) The mRNA level of mmp genes in the intestine is significantly increased during T3-induced metamorphosis in wild-type tadpoles but not in TRα−/− tadpoles. The mRNA levels of mmp2, mmp9, mmp11, mmp13, and mmp14 were determined by real-time PCR and shown relative to the levels in the wild-type intestine at stage 54. The wild-type intestine had much higher levels of expression of mmp2, mmp9, mmp11, mmp13, and mmp14 after one and two days of T3 treatment. The asterisk (*) indicates a significant difference between the TRα−/− tadpoles and wild-type tadpoles (p < 0.05). Experiment was repeated twice, and each bar represents the mean + S.E. ECM, extracellular matrix.

Text mining of the figure suggests these Homo sapiens genes: CHAD, MMP2, VTN, MMP9, VWF, MMP11, MMP13, MMP14, CD44, CD36, CD47
